CellML model, repository Biosimulant/models: A multiscale model to investigate circadian rhythmicity of pacemaker neurons in the suprachiasmatic nucleus

Publication: PMID 20300645

This model runs in both OpenCell and COR to replicate the published results (figure 2). This CellML model translation is based on the curated SBML model in the BioModels database (BIOMD0000000246.xml) which in turn was based on the original author's Matlab code. Note that in order to replicate figure 2 the model has to be run for at least 200 hours to allow the oscillations to stabilise (and for 500 hours to clearly see the stablisation).
ABSTRACT: The suprachiasmatic nucleus (SCN) of the hypothalamus is a multicellular system that drives daily rhythms in mammalian behavior and physiology. Although the gene regulatory network that produces daily oscillations within individual neurons is well characterized, less is known about the electrophysiology of the SCN cells and how firing rate correlates with circadian gene expression. We developed a firing rate code model to incorporate known electrophysiological properties of SCN pacemaker cells, including circadian dependent changes in membrane voltage and ion conductances. Calcium dynamics were included in the model as the putative link between electrical firing and gene expression. Individual ion currents exhibited oscillatory patterns matching experimental data both in current levels and phase relationships. VIP and GABA neurotransmitters, which encode synaptic signals across the SCN, were found to play critical roles in daily oscillations of membrane excitability and gene expression. Blocking various mechanisms of intracellular calcium accumulation by simulated pharmacological agents (nimodipine, IP3- and ryanodine-blockers) reproduced experimentally observed trends in firing rate dynamics and core-clock gene transcription. The intracellular calcium concentration was shown to regulate diverse circadian processes such as firing frequency, gene expression and system periodicity. The model predicted a direct relationship between firing frequency and gene expression amplitudes, demonstrated the importance of intracellular pathways for single cell behavior and provided a novel multiscale framework which captured characteristics of the SCN at both the electrophysiological and gene regulatory levels.
The original paper reference is cited below:
A multiscale model to investigate circadian rhythmicity of pacemaker neurons in the suprachiasmatic nucleus, Vasalou C, Henson MA, 2010, PLoS Computational Biology , 6, e1000706. PubMed ID: 20300645

Component membrane
  values: V_theta = 20 milliV, Cm = 5 nanoF, R = 8.314 joule per mole kelvin, T = 37 kelvin, T_abs = 273.15 kelvin, T_room = 22 kelvin, F = 96485 coulomb per mole, P_Ca = 0.05 per milliM, P_Na = 0.036 per milliM, P_Cl = 0.3 per milliM, v_PK = 1.9 per milliM, npk = -2, K_PK = 1 per nanoM2, V_R = 0.41 gigaohm, K_R = 34 milliV, Ca_ex = 5 microM, Na_ex = 145 milliM, K_ex = 1 milliM, Cl_ex = 114.5 milliM, E_Na_0 = 45 milliV, g_Na = 36 nanoS, g_K0 = 9.7 nanoS, v_gk = 10 nanoS, K_gk = 10 nanoM, v_KCa = 3 nanoS, K_KCa = 0.16 per nanoM, nkca = -1, E_L_0 = -29 milliV, E_K_0 = -97 milliV, E_ex = 0 milliV, v_ex1 = 105 nanoS, v_ex2 = 4.4 nanoS, K_ex1 = 5.7405e+08 picoA 2 5, K_ex2 = 1 per microM, nex1 = 2.5, nex2 = -1, g_inhib = 12.3 nanoS, GABA0 = 0.2 nanoM, v_GABA = 19 nanoM, K_GABA = 3 nanoM, Cl0 = 1 milliM, v_Cl1 = 15.5 milliM, v_Cl2 = 19 milliM, K_Cl1 = 4 nanoM, K_Cl2 = 1 per nanoM 0 2, nCl = -0.2, k_q = 8.75e-05 per kelvin, k_MK = 2.9 nanoM, V_MK = 5 nanoM, V_b = 2 nanoM, k_b = 2, K_D = 0.08 nanoM, v_sP0 = 1 flux, C_T = 1.6 flux, nca = 2.2, v_Ca = 12.3 nanoS, K_Ca = 22 nanoM 2 2, K_C = 0.15 nanoM
  I_star = g_Na * E_Na + g_Ca * E_Ca + g_K * E_K + g_L * E_L + g_KCa * E_K - (g_inhib * E_inhib + g_ex * E_ex)
  R_star = 1 / (g_Na + g_K + g_L + g_Ca + g_KCa - (g_inhib + g_ex))
  fr = (-1) / (tau_m * ln((theta - R_star * I_star) / (V_reset - R_star * I_star)))
  tau_m = Cm * R_star
  V_rest = R * (T + T_abs) / F * ln(psi) * 1000
  theta = V_rest + V_theta
  V_reset = V_rest + 4
  psi = (sqrt(beta_a^2 - 4 * alpha * c) - beta_a) / (2 * alpha)
  alpha = 4 * P_Ca * Ca_in * 0.001 + P_K * K_in + P_Na * Na_in + P_Cl * Cl_ex
  beta_a = P_K * K_in + P_Na * Na_in + P_Cl * Cl_ex - (P_K * K_ex + P_Na * Na_ex + P_Cl * Cl_in)
  c = -(P_K * K_ex + 4 * P_Ca * Ca_ex * 0.001 + P_Na * Na_ex + P_Cl * Cl_in)
  P_K = v_PK * (BC / 1)^npk / (K_PK + (BC / 1)^npk)
  Res = V_R * V_rest / (K_R + V_rest)
  K_in = K_ex / theta_K
  Na_in = Na_ex / theta_Na
  theta_K = exp(E_K / (k_q * (T + T_abs) * 1000))
  theta_Na = exp(E_Na / (k_q * (T + T_abs) * 1000))
  E_K = E_K_0 * (T + T_abs) / (T_room + T_abs)
  E_Na = E_Na_0 * (T + T_abs) / (T_room + T_abs)
  E_L = E_L_0 * (T + T_abs) / (T_room + T_abs)
  E_Ca = k_q * (T + T_abs) / 2 * ln(Ca_ex / Ca_in) * 1000
  E_inhib = (-k_q) * (T + T_abs) * ln(Cl_ex / Cl_in) * 1000
  i_Na = g_Na * (V_rest - E_Na)
  i_Na_abs = sqrt(i_Na^2)
  g_K = g_K0 + v_gk * MP / (K_gk + MP)
  i_K = g_K * (V_rest - E_K)
  g_Ca = v_Ca * MP^nca / (K_Ca + MP^nca)
  i_Ca = g_Ca * (V_rest - E_Ca)
  g_KCa = v_KCa * CC^nkca / (K_KCa + CC^nkca)
  i_KCa = g_KCa * (V_rest - E_K)
  g_L = 1 / Res
  i_L = g_L * (V_rest - E_L)
  g_ex = v_ex1 * i_Na_abs^nex1 / (K_ex1 + i_Na_abs^nex1) + v_ex2 * Ca_in^nex2 / (K_ex2 + Ca_in^nex2)
  i_ex = g_ex * (V_rest - E_ex)
  i_inhib = g_inhib * (V_rest - E_inhib)
  GABA = GABA0 + v_GABA * VIP / (K_GABA + VIP)
  beta = VIP / (VIP + K_D)
  v_sPC = v_sP0 + C_T * CB / (K_C + CB)
  Cl_in = Cl0 + v_Cl1 * MP / (K_Cl1 + MP) + v_Cl2 * GABA^nCl / (K_Cl2 + GABA^nCl)
  V_K = V_MK * Ca_in / (k_MK + Ca_in) + V_b * beta / (k_b + beta)
Component Ca_in
  values: Ca_in = 0.1 microM, beta_IP3 = 0.5, Ca_store = 0.1 nanoM, v_kk = 3.3 per microM per hour, v_v0 = 0.09 microM per hour, kf = 0.001 per hour, nkk = 0.1, nv0 = 4.5, m = 6, n = 2.2, p = 4.2, v = 2, K_kk = 0.02 nanoM 0 1, K_v0 = 4.5 nanoM 4 5, K_2 = 5 microM, K_R = 3 microM, K_A = 0.67 microM, v_M1 = 0.0003 microM per hour, v_M2 = 149.5 microM per hour, v_M3 = 400 microM per hour
  d(Ca_in)/dtime = v0 + v1 + v3 + kf * Ca_store - (v2 + k * Ca_in^v)
  d(Ca_store)/dtime = v2 - (v3 + kf * Ca_store)
  k = v_kk * CC^nkk / (K_kk + CC^nkk)
  v0 = v_v0 * BC^nv0 / (K_v0 + BC^nv0)
  v1 = v_M1 * beta_IP3
  v2 = v_M2 * Ca_in^n / (K_2^n + Ca_in^n)
  v3 = v_M3 * Ca_store^m / (K_R^m + Ca_store^m) * Ca_in^p / (K_A^p + Ca_in^p)
Component VIP
  values: VIP = 0 nanoM, v_VIP = 0.5 flux, K_VIP = 15 hertz 1 9, kd_VIP = 0.5 nanoM 0 8 per hour, nd_VIP = 0.2, n_VIP = 1.9
  d(VIP)/dtime = v_VIP * fr^n_VIP / (K_VIP + fr^n_VIP) - kd_VIP * VIP^nd_VIP
Component MP
  values: MP = 2.8 nanoM, vmP = 1.1 flux, kdmp = 0.01 first order rate constant, KAP = 0.6 nanoM, KmP = 0.31 nanoM
  d(MP)/dtime = v_sPC * BN^n / (KAP^n + BN^n) - (vmP * MP / (KmP + MP) + kdmp * MP)
Component MC
  values: MC = 2 nanoM, vsC = 1.1 flux, vmC = 1 flux, kdmc = 0.01 first order rate constant, KAC = 0.6 nanoM, KmC = 0.4 nanoM
  d(MC)/dtime = vsC * BN^n / (KAC^n + BN^n) - (vmC * MC / (KmC + MC) + kdmc * MC)
Component MB
  values: MB = 7.94 nanoM, vsB = 1 flux, vmB = 0.8 flux, kdmb = 0.01 first order rate constant, KIB = 2.2 nanoM, KmB = 0.4 nanoM
  d(MB)/dtime = vsB * KIB^m / (KIB^m + BN^m) - (vmB * MB / (KmB + MB) + kdmb * MB)
Component PC
  values: PC = 0.4 nanoM
  d(PC)/dtime = ksP * MP + V2P * PCP / (Kdp + PCP) + k4 * PCC - (V1P * PC / (Kp + PC) + k3 * PC * CC + kdn * PC)
Component CC
  values: CC = 12 nanoM
  d(CC)/dtime = ksC * MC + V2C * CCP / (Kdp + CCP) + k4 * PCC - (V1C * CC / (Kp + CC) + k3 * PC * CC + kdnc * CC)
Component PCP
  values: PCP = 0.13 nanoM
  d(PCP)/dtime = V1P * PC / (Kp + PC) - (V2P * PCP / (Kdp + PCP) + vdPC * PCP / (Kd + PCP) + kdn * PCP)
Component CCP
  values: CCP = 9 nanoM
  d(CCP)/dtime = V1C * CC / (Kp + CC) - (V2C * CCP / (Kdp + CCP) + vdCC * CCP / (Kd + CCP) + kdn * CCP)
Component PCC
  values: PCC = 1.26 nanoM
  d(PCC)/dtime = V2PC * PCCP / (Kdp + PCCP) + k3 * PC * CC + k2 * PCN - (V1PC * PCC / (Kp + PCC) + k4 * PCC + k1 * PCC + kdn * PCC)
Component PCN
  values: PCN = 0.16 nanoM
  d(PCN)/dtime = V4PC * PCNP / (Kdp + PCNP) + k1 * PCC + k8 * IN - (V3PC * PCN / (Kp + PCN) + k2 * PCN + k7 * BN * PCN + kdn * PCN)
Component PCCP
  values: PCCP = 0.2 nanoM
  d(PCCP)/dtime = V1PC * PCC / (Kp + PCC) - (V2PC * PCCP / (Kdp + PCCP) + vdPCC * PCCP / (Kd + PCCP) + kdn * PCCP)
Component PCNP
  values: PCNP = 0.091 nanoM
  d(PCNP)/dtime = V3PC * PCN / (Kp + PCN) - (V4PC * PCNP / (Kdp + PCNP) + vdPCN * PCNP / (Kd + PCNP) + kdn * PCNP)
Component BC
  values: BC = 2.41 nanoM
  d(BC)/dtime = V2B * BCP / (Kdp + BCP) + k6 * BN + ksB * MB - (V1B * BC / (Kp + BC) + k5 * BC + kdn * BC)
Component BCP
  values: BCP = 0.48 nanoM
  d(BCP)/dtime = V1B * BC / (Kp + BC) - (V2B * BCP / (Kdp + BCP) + vdBC * BCP / (Kd + BCP) + kdn * BCP)
Component BN
  values: BN = 1.94 nanoM
  d(BN)/dtime = V4B * BNP / (Kdp + BNP) + k5 * BC + k8 * IN - (V3B * BN / (Kp + BN) + k6 * BN + k7 * BN * PCN + kdn * BN)
Component BNP
  values: BNP = 0.32 nanoM
  d(BNP)/dtime = V3B * BN / (Kp + BN) - (V4B * BNP / (Kdp + BNP) + vdBN * BNP / (Kd + BNP) + kdn * BNP)
Component IN
  values: IN = 0.05 nanoM
  d(IN)/dtime = k7 * BN * PCN - (k8 * IN + vdIN * IN / (Kd + IN) + kdn * IN)
Component CB
  values: CB = 0.12 nanoM, K1CB = 0.01 nanoM, K2CB = 0.01 nanoM, WT = 1 hour, vP = 1 nanoM
  d(CB)/dtime = (V_K * (1 - CB) / (K1CB + 1 - CB) - vP * CB / (K2CB + CB)) / WT
Component model_parameters
  values: k1 = 0.45 first order rate constant, k2 = 0.2 first order rate constant, k3 = 0.4 second order rate constant, k4 = 0.2 first order rate constant, k5 = 0.4 first order rate constant, k6 = 0.2 first order rate constant, k7 = 0.5 second order rate constant, k8 = 0.1 first order rate constant, kdnc = 0.12 first order rate constant, kdn = 0.01 first order rate constant, ksB = 0.12 first order rate constant, ksC = 1.6 first order rate constant, ksP = 0.6 first order rate constant, m = 2, n = 4, Kd = 0.3 nanoM, Kdp = 0.1 nanoM, Kp = 0.1 nanoM, V1C = 0.6 flux, V1P = 0.4 flux, V1B = 0.5 flux, V2B = 0.1 flux, V3B = 0.5 flux, V4B = 0.2 flux, V1PC = 0.4 flux, V2C = 0.1 flux, V2P = 0.3 flux, V2PC = 0.1 flux, V3PC = 0.4 flux, V4PC = 0.1 flux, vdBC = 0.5 flux, vdBN = 0.6 flux, vdCC = 0.7 flux, vdIN = 0.8 flux, vdPC = 0.7 flux, vdPCC = 0.7 flux, vdPCN = 0.7 flux